RHEA:72307: taurocholate(out) + L-glutamate(in) = taurocholate(in) + L-glutamate(out)

Participants:
- taurocholate (outside): CHEBI:36257; formula C26H44NO7S, charge -1; SMILES C[C@H](CCC(=O)NCCS(=O)(=O)[O-])[C@H]1CC[C@H]2[C@@H]3[C@H](O)C[C@@H]4C[C@H](O)CC[C@]4(C)[C@H]3C[C@H](O)[C@]12C
- L-glutamate [L-glutamate(1−)] (inside): CHEBI:29985; formula C5H8NO4, charge -1; SMILES [NH3+][C@@H](CCC(=O)[O-])C(=O)[O-]
- taurocholate (inside): CHEBI:36257; formula C26H44NO7S, charge -1; SMILES C[C@H](CCC(=O)NCCS(=O)(=O)[O-])[C@H]1CC[C@H]2[C@@H]3[C@H](O)C[C@@H]4C[C@H](O)CC[C@]4(C)[C@H]3C[C@H](O)[C@]12C
- L-glutamate [L-glutamate(1−)] (outside): CHEBI:29985; formula C5H8NO4, charge -1; SMILES [NH3+][C@@H](CCC(=O)[O-])C(=O)[O-]
Reaction SMILES (left to right): [H][C@@]12C[C@H](O)CC[C@]1(C)[C@@]1([H])C[C@H](O)[C@@]3(C)[C@@]([H])(CC[C@]3([H])[C@H](C)CCC(=O)NCCS(=O)(=O)[O-])[C@]1([H])[C@H](O)C2.[NH3+][C@@H](CCC(=O)[O-])C(=O)[O-]>>[H][C@@]12C[C@H](O)CC[C@]1(C)[C@@]1([H])C[C@H](O)[C@@]3(C)[C@@]([H])(CC[C@]3([H])[C@H](C)CCC(=O)NCCS(=O)(=O)[O-])[C@]1([H])[C@H](O)C2.[NH3+][C@@H](CCC(=O)[O-])C(=O)[O-]
Status: approved, transport across a membrane, chemically balanced.

Enzymes curated in Swiss-Prot (3 proteins, 3 organisms):
- Homo sapiens (Human): SLCO4A1, Solute carrier organic anion transporter family member 4A1 (Q96BD0; physiological direction left-to-right; experimental; PMID:30343886)
- Mus musculus (Mouse): Slco4a1, Solute carrier organic anion transporter family member 4A1 (Q8K078; physiological direction left-to-right; by similarity)
- Rattus norvegicus (Rat): Slco4a1, Solute carrier organic anion transporter family member 4A1 (Q99N01; physiological direction left-to-right; by similarity)

Literature: PMID:30343886, PMID:11316767
